Organism: Prochlorococcus marinus (strain NATL1A)

Sub-pathway: malonyl-CoA from acetyl-CoA
Step 1 of 1: Acetyl-coenzyme A carboxylase carboxyl transferase subunit alpha, gene accA (NATL1_05901), UniProt A2C0Z2, EC 2.1.3.15
  N(6)-carboxybiotinyl-L-lysyl-[protein] + acetyl-CoA = N(6)-biotinyl-L-lysyl-[protein] + malonyl-CoA [RHEA:54728]
  Location: Cytoplasm
  Function: Component of the acetyl coenzyme A carboxylase (ACC) complex. First, biotin carboxylase catalyzes the carboxylation of biotin on its carrier protein (BCCP) and then the CO(2) group is transferred by the carboxyltransferase to acetyl-CoA to form malonyl-CoA.
  Evidence for the pathway: by sequence model
Step 1 of 1: Acetyl-coenzyme A carboxylase carboxyl transferase subunit beta, gene accD (NATL1_08231), UniProt A2C1M1, EC 2.1.3.15
  N(6)-carboxybiotinyl-L-lysyl-[protein] + acetyl-CoA = N(6)-biotinyl-L-lysyl-[protein] + malonyl-CoA [RHEA:54728]
  Cofactors: Zn(2+)
  Location: Cytoplasm
  Evidence for the pathway: by sequence model

Pathway: malonyl-CoA biosynthesis (lipid metabolism) in Prochlorococcus marinus (strain NATL1A).
